Glycan: (Gal)1 (GlcNAc)3 (Man)5 (Neu5Ac)1
KEGG glycan G12054

## Properties
Mass: 1891.7
Composition: (Gal)1 (GlcNAc)3 (Man)5 (Neu5Ac)1

## Cross-references
CCSD
GlyTouCan: G93164KQ
JCGGDB: JCGG-STR015818
